Caption: Numbers represent fold increase (↑) or decrease (↓) in mRNA expression as derived from microarray analysis (Cyp27a1 expression was measured by real-time PCR). +/− denotes unchanged expression. Only those genes represented on the Affymetrix chip are shown. Broken and dotted lines represent positive and negative regulation respectively. 1, 3-Hydroxy-3-methylglutaryl-CoA synthase; 2, 3-hydroxy-3-methylglutaryl-CoA reductase; 3, mevalonate kinase; 4, diphosphomevalonate decarboxylase; 5, squalene synthase; 6, squalene epoxidase; 7, lanosterol synthase; 8, lanosterol demethylase (Cyp51); 9, 7-dehydrocholesterol reductase; 10, cholesterol 27α-hydroxylase (Cyp27a1); 11, oxysterol 7α-hydroxylase (Cyp7b1); 12, cholesterol 7α-hydroxylase (Cyp7a1); 13, 3β-hydroxysteroid oxidoreductase (HSD3B7); 14, sterol 12α-hydroxylase (Cyp8b1).
Paper: Relationship between hepatic phenotype and changes in gene expression in cytochrome P450 reductase (POR) null mice. Xiu Jun Wang, et al. Biochem J. 2005 Jun 15;388(Pt 3):857-867. PMC1183466, Figure 3
Pathway figure: Relationship between hepatic phenotype and changes in gene expression in cytochrome P450 reductase (POR) null mice
